SynGO synapse annotation of Eef1a1
GO-CAM causal activity model. Organism: Rattus norvegicus.
Rationale: Figure 1: biochemical fractions of rat forebrain homogenate showed eEF1A was enriched in PSD fractions. "When the 'One-Triton' PSD fraction was washed at 4 °C in non-ionic detergents, such as Triton (1.0%) and OG (1.0%), the majority of the eEF1A remained in the pellet fraction. ... Treatment with N-lauroyl sarcosinate (Sarc., 3.0%), a very harsh detergent, extracted the eEF1A almost completely. ... Taken together, these results indicate that eEF1A is associated with the PSD core through ionic interactions." Figure 2: confocal imaging of immunofluorescence labeling for eEF1A (monoclonal antibody against EEF1A1), PSD95 (DLG4, a postsynaptic marker) and SynGAPα (Syngap1, a RasGTPase-activating protein localized exclusively to postsynaptic densities) showed extensive co-localization in rat cultured cortical neurons. "By contrast, doublestaining with α-eEF1A and α-synaptophysin, a presynaptic marker, produced no such colocalization (Fig. 2B, panel c)". Experimental description: Results, Figure 2 legend: "Postsynaptic expression of eEF1A in cultured cortical neurons. (A) Expression of eEF1A in cultured cortical neurons. After 10 DIV, rat E18 cortical cells were double-labeled with mouse monoclonal" antibody: mouse monoclonal antibody eEF1A (1:2000; clone CBP-KK1, Upstate Biotechnology, Lake Placid, NY) manufacturer specs suggest this antibody is monoclonal for uniprot accession P68104 (EEF1A1)
Gene products: Eef1a1

Annotated activities:
1. activity of Eef1a1 [cell fractionation, cell-based assay, confocal microscopy, immunodetection assay, qualitative western immunoblotting: PMID 15265584]
   occurs in: postsynapse (part of cerebral cortex) [PMID 15265584]

2. activity of Eef1a1 [cell fractionation, cell-based assay, confocal microscopy, immunodetection assay, qualitative western immunoblotting: PMID 15265584]
   occurs in: postsynapse (part of forebrain) [PMID 15265584]